RHEA:64480: 4-[(1R,2R,4aS,5S,8aR)-2-[(2R,3R,5E,7E)-3-ethyl-2-hydroxy-5,7-dimethylnona-5,7-dien-1-yl]-5-hydroxy-1-methyl-1,2,4a,5,6,7,8,8a-octahydronaphthalene-1-carbonyl]-2-methylidene-5-oxo-2,5-dihydro-1H-pyrrol-3-olate = (1S,3R,6R,8R,9R,11R,14S,15S,19R,20R)-8-ethyl-9,15-dihydroxy-3,4,6,20-tetramethyl-21,23-dioxo-24-azapentacyclo[20.2.1.0(1,6).0(11,20).0(14,19)]pentacosa-4,12,22(25)-trien-25-olate

Participants:
- 4-[(1R,2R,4aS,5S,8aR)-2-[(2R,3R,5E,7E)-3-ethyl-2-hydroxy-5,7-dimethylnona-5,7-dien-1-yl]-5-hydroxy-1-methyl-1,2,4a,5,6,7,8,8a-octahydronaphthalene-1-carbonyl]-2-methylidene-5-oxo-2,5-dihydro-1H-pyrrol-3-olate: CHEBI:155855; formula C30H42NO5, charge -1; SMILES C=C1NC(=O)C(C(=O)[C@@]2(C)[C@@H]3CCC[C@H](O)[C@H]3C=C[C@H]2C[C@@H](O)[C@H](CC)C/C(C)=C/C(C)=C/C)=C1[O-]
- (1S,3R,6R,8R,9R,11R,14S,15S,19R,20R)-8-ethyl-9,15-dihydroxy-3,4,6,20-tetramethyl-21,23-dioxo-24-azapentacyclo[20.2.1.0(1,6).0(11,20).0(14,19)]pentacosa-4,12,22(25)-trien-25-olate [(1S,3R,6R,8R,9R,11R,14S,15S,19R,20R)-8-ethyl-9,15-dihydroxy-3,4,6,20-tetramethyl-21,23-dioxo-24-azapentacyclo[20.2.1.01,6.011,20.014,19]pentacosa-4,12,22(25)-trien-25-olate]: CHEBI:155856; formula C30H42NO5, charge -1; SMILES CC[C@@H]1C[C@]2(C)C=C(C)[C@H](C)C[C@]23NC(=O)C(=C3[O-])C(=O)[C@@]2(C)[C@@H]3CCC[C@H](O)[C@H]3C=C[C@H]2C[C@H]1O
Reaction SMILES (left to right): [H][C@@]12CCC[C@H](O)[C@@]1([H])C=C[C@@H](C[C@@H](O)[C@H](CC)C/C(C)=C/C(C)=C/C)[C@@]2(C)C(=O)C1=C([O-])C(=C)NC1=O>>[H][C@@]12CCC[C@H](O)[C@@]1([H])C=C[C@H]1C[C@@H](O)[C@H](CC)C[C@]3(C)C=C(C)[C@H](C)C[C@]34NC(=O)C(=C4[O-])C(=O)[C@]12C
Status: approved, chemically balanced.

Enzymes curated in Swiss-Prot (1 proteins, 1 organisms):
- Streptomyces rugosporus: pyrI4, Spiro-conjugate synthase (K7QVW7; physiological direction left-to-right; experimental; PMID:25730548)

Literature: PMID:26877021, PMID:25730548
